[pyruvate dehydrogenase (acetyl-transferring)] kinase
EC 2.7.11.2
Class: Transferases > Transferring phosphorus-containing groups > Protein-serine/threonine kinases
Systematic name: ATP:[pyruvate dehydrogenase (acetyl-transferring)] phosphotransferase
Also called: PDH kinase; PDHK; PDK; PDK1; PDK2; PDK3; PDK4; pyruvate dehydrogenase kinase; pyruvate dehydrogenase kinase (phosphorylating); pyruvate dehydrogenase kinase activator protein; STK1

Reaction
* ATP + [pyruvate dehydrogenase (acetyl-transferring)] = ADP + [pyruvate dehydrogenase (acetyl-transferring)] phosphate

Reactions in KEGG
* ATP + [Pyruvate dehydrogenase (acetyl-transferring)] <=> ADP + [Pyruvate dehydrogenase (acetyl-transferring)] phosphate (R03449)

Substrates
* ATP; [pyruvate dehydrogenase (acetyl-transferring)]

Products
* ADP; [pyruvate dehydrogenase (acetyl-transferring)] phosphate

Comment
* The enzyme has no activating compound but is specific for its substrate. It is a mitochondrial enzyme associated with the pyruvate dehydrogenase complex in mammals. Phosphorylation inactivates EC 1.2.4.1, pyruvate dehydrogenase (acetyl-transferring).

Orthologs
* pyruvate dehydrogenase kinase 2/3/4 (PDK2_3_4, K00898): human PDK2, PDK3, PDK4; budding yeast PKP2; Arabidopsis PDK
* pyruvate dehydrogenase kinase isoform 1 (PDK1, K12077): human PDK1; budding yeast PKP1

History
* EC 2.7.11.2 created 1978 as EC 2.7.1.99, transferred 2005 to EC 2.7.11.2

References
* Linn TC et al. -Keto acid dehydrogenase complexes. XV. Purification and properties of the component enzymes of the pyruvate dehydrogenase complexes from bovine kidney and heart. Arch Biochem Biophys 148:327-42 (1972) PMID:4401694
* Reed LJ et al. Regulation of mammalian pyruvate and branched-chain alpha-keto acid dehydrogenase complexes by phosphorylation-dephosphorylation. Curr Top Cell Regul 27:41-9 (1985) PMID:3004826
* Tovar-Mendez A et al. Analysis of the catalytic mechanism of pyruvate dehydrogenase kinase. Arch Biochem Biophys 434:159-68 (2005) PMID:15629119
* Bao H et al. Pyruvate dehydrogenase kinase isoform 2 activity stimulated by speeding up the rate of dissociation of ADP. Biochemistry 43:13442-51 (2004) PMID:15491151
* Roche TE et al. Essential roles of lipoyl domains in the activated function and control of pyruvate dehydrogenase kinases and phosphatase isoform 1. Eur J Biochem 270:1050-6 (2003) PMID:12631265
